SynGO synapse annotation of Atp6ap2
GO-CAM causal activity model. Organism: Mus musculus.
Rationale: This annotation is part of a systematic annotation of all synaptic vesicle V-ATPases. Rationale: The luminal V-ATPase is known to be present in the membrane of synaptic vesicles where it drives the import of neurotransmitter molecules via a range of antiporter protein complexes (PMID:28383767). The mammalian V-ATPases consists of a peripheral V1 domain and an integral V0 domain that together play a role in synaptic vesicle proton loading (PMID: 16524922, 32165585). The V1 domain is known to be involved in ATP hydrolysis while the V0 domain is known to be involved in proton translocation across the synaptic vesicle membrane. The annotated paper explores the role of V-ATPase in synaptic vesicle proton loading with regards to synaptic vesicle endo/exocytosis. Figure 1B: V-ATPase tagged subunits expressed in hippocampal neurons shows a punctate fluorescent pattern and colocalises with presynaptic marker Synaptobrevin2-pHluorin (Syb2-pHl) indicating a localisation in presynaptic boutons. Figure 4A and S4: Fluorescence recovery curves of GFP-V1B2 show a decrease in ampltidue in silence conditions (0 mM Ca2+, 1 mM TTX) compared to a depolarised condition (45 mM K+). Similar profiles were observed for subunits GFP-V1A and GFP-V1H. Upon lumenal pH neutralisation (NH4Cl) and alkalinization (FCCP) conditions, fluorescence recovery of GFP-V1B2 is almost completely abolished indicating a crucial role of intravesicular pH as a regulator of V-ATPase assembly at presynaptic boutons. Figure 5A-C: A significant decrease in cumulative exocytosis amplitude is observed in the presence of SaliPhe (70% for V0c-pHl and 65% for Syb2-pHl) indicating that pharmocologically locking the assembly of V-ATPase leads to a decline in release. Figure 7E: Schematic depicts the role of V-ATPase assembly/disassembly in NT uptake coupled to the SV exo/endocytosis cycle.". Experimental description: Dissociated hippocampal cultures from postnatal day 0

Annotated activities:
1. activity of Atp6ap2 [cell-based assay, fluorescence recovery after photobleaching, over expression analysis, pharmacological assay: PMID 28793259]
   part of: synaptic vesicle lumen acidification (occurs in hippocampal formation) [PMID 28793259]

Gene products: Atp6ap2